CEP44: innate immunity interactions
Curated in InnateDB. Organism: Homo sapiens.

AQP1 interacts with CEP44 (physical association). two hybrid, PMID 25416956
BYSL interacts with CEP44 (physical association). two hybrid, PMID 25416956